uncharacterized protein
KEGG ortholog K07063

Functional classification:
- KEGG Orthology (KO) > Not Included in Pathway or Brite > Poorly characterized > Function unknown

Genes in model organisms:
- Synechocystis sp. PCC 6803: sll1912, sll8027, slr1327

Cross-references:
- COG: COG1569
